Xanthine
Gallus gallus, Comparative Toxicogenomics Database, MeSH D019820

Effects on cell and tissue processes:
- [Thiram affects xanthine metabolic process] which results in decreased abundance of Xanthine, in Heart (PMID 36288636)
